MORF4L1: innate immunity interactions
Curated in InnateDB. Organism: Homo sapiens.

APP interacts with MORF4L1 (physical association). protein array, PMID 21832049
Complex of 6 interactors (physical association). anti tag coimmunoprecipitation, epithelial cell, embryonic kidney cell line, PMID 21903422
MORF4L1 physically interacts with ACTL6A (physical interaction). tandem affinity purification, embryonic kidney cell line, PMID 14966270
MORF4L1 physically interacts with DMAP1 (physical interaction). tandem affinity purification, epithelial cell, cervical cancer cell line, PMID 14966270
MORF4L1 physically interacts with HDAC2 (physical interaction). anti tag coimmunoprecipitation, embryonic kidney cell line, PMID 14966270
MORF4L1 physically interacts with ING3 (physical interaction). anti tag coimmunoprecipitation, embryonic kidney cell line, PMID 14966270
MORF4L1 physically interacts with KAT5 (physical interaction). tandem affinity purification, epithelial cell, cervical cancer cell line, PMID 14966270
MORF4L1 physically interacts with RUVBL1 (physical interaction). tandem affinity purification, embryonic kidney cell line, PMID 14966270
SIN3A physically interacts with MORF4L1 (physical interaction). anti tag coimmunoprecipitation, embryonic kidney cell line, PMID 14966270